NOSTRIN: pathway-derived functional interactions
Reactome functional interaction network. Organism: Homo sapiens.

NOSTRIN acts on [catalysis, same complex, shared input] CAV1, DNM2, NOS3, WASL.
NOSTRIN is acted on by [expression control] BHLHE40, CEBPB, HNF4A, TCF7L2.